One subsystem of sintGEM, a genome-scale metabolic model of Sungouiella intermedia: 12 reactions and 8 genes.

1. 4-amino-4-deoxychorismate synthase, EC 2.6.1.85
   chorismate + L-glutamine => 4-amino-4-deoxychorismate + L-glutamate  (cytoplasm)
   Genes: YNR033W [Seq_78]

2. dihydrofolate synthase, EC 6.3.2.12
   7,8-dihydropteroate + ATP + L-glutamate => ADP + dihydrofolic acid + H+ + phosphate  (cytoplasm)
   Genes: YMR113W [Seq_2281]
   Evidence: PMID 11731153

3. dihydrofolate reductase, EC 1.5.1.3
   dihydrofolic acid + H+ + NADPH => NADP(+) + THF  (cytoplasm)
   Genes: YOR236W [Seq_1707]

4. tetrahydrofolate:L-glutamate gamma-ligase (ADP-forming), EC 6.3.2.17
   ATP + L-glutamate + THF <=> 5,6,7,8-tetrahydrofolyl-L-glutamic acid + ADP + H+ + phosphate  (cytoplasm)
   Genes: YOR241W [Seq_3191]
   Evidence: PMID 10799479, 21190580

5. dihydrofolate reductase, EC 1.5.1.3
   dihydrofolic acid + H+ + NADPH => NADP(+) + THF  (mitochondrion)
   Genes: YOR236W [Seq_1707]

6. dihydroneopterin aldolase, EC 2.5.1.15, 2.7.6.3, 4.1.2.25
   7,8-dihydroneopterin => 2-amino-6-(hydroxymethyl)-7,8-dihydropteridin-4-ol + glycolaldehyde  (mitochondrion)
   Genes: YNL256W [Seq_8]

7. 2-amino-4-hydroxy-6-hydroxymethyldihydropteridine diphosphokinase, EC 2.5.1.15, 2.7.6.3, 4.1.2.25
   2-amino-6-(hydroxymethyl)-7,8-dihydropteridin-4-ol + ATP => (2-amino-4-hydroxy-7,8-dihydropteridin-6-yl)methyl trihydrogen diphosphate + AMP + H+  (mitochondrion)
   Genes: YNL256W [Seq_8]

8. dihydropteroate synthase, EC 2.5.1.15, 2.7.6.3, 4.1.2.25
   (2-amino-4-hydroxy-7,8-dihydropteridin-6-yl)methyl trihydrogen diphosphate + 4-aminobenzoate => 7,8-dihydropteroate + diphosphate  (mitochondrion)
   Genes: YNL256W [Seq_8]

9. dihydropteroate synthase, EC 2.5.1.15, 2.7.6.3, 4.1.2.25
   2-amino-6-(hydroxymethyl)-7,8-dihydropteridin-4-ol + 4-aminobenzoate => 7,8-dihydropteroate + H2O  (mitochondrion)
   Genes: YNL256W [Seq_8]

10. GTP cyclohydrolase I, EC 3.5.4.16
   GTP + H2O => 7,8-dihydroneopterin 3'-triphosphate + formate + H+  (cytoplasm)
   Genes: YGR267C [Seq_1812]

11. alkaline phosphatase (dihydroneopterin), EC 3.1.3.1, 3.1.3.54, 3.1.7.6
   7,8-dihydroneopterin 3'-triphosphate + 3 H2O => 7,8-dihydroneopterin + 2 H+ + 3 phosphate  (cytoplasm)
   Genes: YDR481C [Seq_1635]

12. GTP cyclohydrolase II, EC 3.5.4.25
   GTP + 3 H2O => 2,5-diamino-4-hydroxy-6-(5-phosphoribosylamino)pyrimidine + diphosphate + formate + 2 H+  (cytoplasm)
   Genes: YBL033C [Seq_2702]

Genes: YNL256W, YNR033W, YDR481C, YOR236W, YMR113W, YGR267C, YBL033C, YOR241W

Subsystem: Folate biosynthesis